Liver Regeneration in Chronic Liver Injuries: Basic and Clinical Applications Focusing on Macrophages and Natural Killer Cells
Liver Regeneration in Chronic Liver Injuries: Basic and Clinical Applications Focusing on Macrophages and Natural Killer Cells. Yihan Qian, et al. Cell Mol Gastroenterol Hepatol. 2022;14(5):971-981. PMC9489753, F1

Activation, expansion, and differentiation of LPLCs. During chronic liver injuries, dying hepatocytes generate Hh ligands, which not only directly activate LPLC-induced liver regeneration but also indirectly enhance the proliferation of LPLCs by activating HSCs into matrix-producing myofibroblasts. Also, LTβR on HSCs (activated via HIPPO/YAP pathway) may be involved in paracrine signaling with nearby LTβ-expressing LPLCs. After initiation, TWEAK has a selective mitogenic effect for LPLCs, stimulating the proliferation of LPLCs through its receptor Fn14. The stimulation of TWEAK will lead to the activation of NF-κB and proliferation of LPLCs. FGF not only activates the proliferation of LPLCs (FGF7) but also induces the differentiation of LPLCs into hepatocytes (FGF9). HGF/c-met signaling, Wnt/β-catenin signaling, and thyroid hormone signaling are all proved to promote the differentiation of LPLCs into MHs, whereas Jag1/Notch signaling can induce LPLCs differentiating into BECs. BECs, biliary epithelial cells; FGF, fibroblast growth factor; Fn14, fibroblast growth factor-inducible 14; HGF, hepatic growth factor; Hh ligands, hedgehog ligands; HSCs, hepatic stellate cells; LPLCs, liver progenitor-like cells; LTβR, lymphotoxin β receptor; MHs, mature hepatocytes; NF-κB, nuclear factor kappa B; TWEAK, tumor necrosis factor-like weak apoptosis inducing factor; YAP, Yes-associated protein.

Candidate Homo sapiens genes, from OCR of the figure and alias matching: LTBR, FGF7, FGF9, HGF, JAG1
Candidate Mus musculus genes, from OCR of the figure and alias matching: Ltbr, Fgf7, Fgf9, Hgf, Jag1
